Sphingolipid metabolism in Yarrowia lipolytica CLIB122
Subsystem of OptFlux repository model iYali4, a genome-scale metabolic model of Yarrowia lipolytica CLIB122. It holds 87 reactions and 11 genes.

reaction | equation | compartment | EC | gene rule | PMID
616: IPS phospholipase C | H2O_H2O + inositol-P-ceramide A (C24)_C48H96NO11P → 1D-myo-inositol 3-phosphate_C6H13O9P + ceramide-1-(C24) | mitochondrion | - | YALI0D18458g | -
617: IPS phospholipase C | H2O_H2O + inositol-P-ceramide A (C26)_C50H100NO11P → 1D-myo-inositol 3-phosphate_C6H13O9P + ceramide-1-(C26) | mitochondrion | - | YALI0D18458g | -
618: IPS phospholipase C | H2O_H2O + inositol-P-ceramide B' (C24)_C48H96NO12P → 1D-myo-inositol 3-phosphate_C6H13O9P + ceramide-2'-(C24) | mitochondrion | - | YALI0D18458g | -
619: IPS phospholipase C | H2O_H2O + inositol-P-ceramide B' (C26)_C50H100NO12P → 1D-myo-inositol 3-phosphate_C6H13O9P + ceramide-2'-(C26) | mitochondrion | - | YALI0D18458g | -
620: IPS phospholipase C | H2O_H2O + inositol-P-ceramide B (C24)_C48H96NO12P → 1D-myo-inositol 3-phosphate_C6H13O9P + ceramide-2-(C24) | mitochondrion | - | YALI0D18458g | -
621: IPS phospholipase C | H2O_H2O + inositol-P-ceramide B (C26)_C50H100NO12P → 1D-myo-inositol 3-phosphate_C6H13O9P + ceramide-2-(C26) | mitochondrion | - | YALI0D18458g | -
622: IPS phospholipase C | H2O_H2O + inositol-P-ceramide C (C24)_C48H96NO13P → 1D-myo-inositol 3-phosphate_C6H13O9P + ceramide-3-(C24) | mitochondrion | - | YALI0D18458g | -
623: IPS phospholipase C | H2O_H2O + inositol-P-ceramide C (C26)_C50H100NO13P → 1D-myo-inositol 3-phosphate_C6H13O9P + ceramide-3-(C26) | mitochondrion | - | YALI0D18458g | -
624: IPS phospholipase C | H2O_H2O + inositol-P-ceramide D (C24)_C48H96NO14P → 1D-myo-inositol 3-phosphate_C6H13O9P + ceramide-4-(C24) | mitochondrion | - | YALI0D18458g | -
625: IPS phospholipase C | H2O_H2O + inositol-P-ceramide D (C26)_C50H100NO14P → 1D-myo-inositol 3-phosphate_C6H13O9P + ceramide-4-(C26) | mitochondrion | - | YALI0D18458g | -
626: IPS phospholipase C | H2O_H2O + mannosylinositol phosphorylceramide A (C24)_C54H106NO16P → ceramide-1-(C24) + mannose-1D-myo-inositol 1-phosphate_C12H23O14P | mitochondrion | - | YALI0D18458g | -
627: IPS phospholipase C | H2O_H2O + mannosylinositol phosphorylceramide A (C26)_C56H110NO16P → ceramide-1-(C26) + mannose-1D-myo-inositol 1-phosphate_C12H23O14P | mitochondrion | - | YALI0D18458g | -
628: IPS phospholipase C | H2O_H2O + mannosylinositol phosphorylceramide B' (C24)_C54H106NO17P → ceramide-2'-(C24) + mannose-1D-myo-inositol 1-phosphate_C12H23O14P | mitochondrion | - | YALI0D18458g | -
629: IPS phospholipase C | H2O_H2O + mannosylinositol phosphorylceramide B' (C26)_C56H110NO17P → ceramide-2'-(C26) + mannose-1D-myo-inositol 1-phosphate_C12H23O14P | mitochondrion | - | YALI0D18458g | -
630: IPS phospholipase C | H2O_H2O + mannosylinositol phosphorylceramide B (C24)_C54H106NO17P → ceramide-2-(C24) + mannose-1D-myo-inositol 1-phosphate_C12H23O14P | mitochondrion | - | YALI0D18458g | -
631: IPS phospholipase C | H2O_H2O + mannosylinositol phosphorylceramide B (C26)_C56H110NO17P → ceramide-2-(C26) + mannose-1D-myo-inositol 1-phosphate_C12H23O14P | mitochondrion | - | YALI0D18458g | -
632: IPS phospholipase C | H2O_H2O + mannosylinositol phosphorylceramide C (C24)_C54H106NO18P → ceramide-3-(C24) + mannose-1D-myo-inositol 1-phosphate_C12H23O14P | mitochondrion | - | YALI0D18458g | -
633: IPS phospholipase C | H2O_H2O + mannosylinositol phosphorylceramide C (C26)_C56H110NO18P → ceramide-3-(C26) + mannose-1D-myo-inositol 1-phosphate_C12H23O14P | mitochondrion | - | YALI0D18458g | -
634: IPS phospholipase C | H2O_H2O + mannosylinositol phosphorylceramide D (C24)_C54H106NO19P → ceramide-4-(C24) + mannose-1D-myo-inositol 1-phosphate_C12H23O14P | mitochondrion | - | YALI0D18458g | -
635: IPS phospholipase C | H2O_H2O + mannosylinositol phosphorylceramide D (C26)_C56H110NO19P → ceramide-4-(C26) + mannose-1D-myo-inositol 1-phosphate_C12H23O14P | mitochondrion | - | YALI0D18458g | -
636: IPS phospholipase C | H2O_H2O + inositol phosphomannosylinositol phosphoceramide A (C24)_C60H117NO24P2 → ceramide-1-(C24) + mannose-(1D-myo-inositol 1-phosphate)2_C18H34O22P2 | mitochondrion | - | YALI0D18458g | -
637: IPS phospholipase C | H2O_H2O + inositol phosphomannosylinositol phosphoceramide A (C26)_C62H121NO24P2 → ceramide-1-(C26) + mannose-(1D-myo-inositol 1-phosphate)2_C18H34O22P2 | mitochondrion | - | YALI0D18458g | -
638: IPS phospholipase C | H2O_H2O + inositol phosphomannosylinositol phosphoceramide B' (C24)_C60H117NO25P2 → ceramide-2'-(C24) + mannose-(1D-myo-inositol 1-phosphate)2_C18H34O22P2 | mitochondrion | - | YALI0D18458g | -
639: IPS phospholipase C | H2O_H2O + inositol phosphomannosylinositol phosphoceramide B' (C26)_C62H121NO25P2 → ceramide-2'-(C26) + mannose-(1D-myo-inositol 1-phosphate)2_C18H34O22P2 | mitochondrion | - | YALI0D18458g | -
640: IPS phospholipase C | H2O_H2O + inositol phosphomannosylinositol phosphoceramide B (C24)_C60H117NO25P2 → ceramide-2-(C24) + mannose-(1D-myo-inositol 1-phosphate)2_C18H34O22P2 | mitochondrion | - | YALI0D18458g | -
641: IPS phospholipase C | H2O_H2O + inositol phosphomannosylinositol phosphoceramide B (C26)_C62H121NO25P2 → ceramide-2-(C26) + mannose-(1D-myo-inositol 1-phosphate)2_C18H34O22P2 | mitochondrion | - | YALI0D18458g | -
642: IPS phospholipase C | H2O_H2O + inositol phosphomannosylinositol phosphoceramide C (C24)_C60H117NO26P2 → ceramide-3-(C24) + mannose-(1D-myo-inositol 1-phosphate)2_C18H34O22P2 | mitochondrion | - | YALI0D18458g | -
643: IPS phospholipase C | H2O_H2O + inositol phosphomannosylinositol phosphoceramide C (C26)_C62H121NO26P2 → ceramide-3-(C26) + mannose-(1D-myo-inositol 1-phosphate)2_C18H34O22P2 | mitochondrion | - | YALI0D18458g | -
644: IPS phospholipase C | H2O_H2O + inositol phosphomannosylinositol phosphoceramide D (C24)_C60H117NO27P2 → ceramide-4-(C24) + mannose-(1D-myo-inositol 1-phosphate)2_C18H34O22P2 | mitochondrion | - | YALI0D18458g | -
645: IPS phospholipase C | H2O_H2O + inositol phosphomannosylinositol phosphoceramide D (C26)_C62H121NO27P2 → ceramide-4-(C26) + mannose-(1D-myo-inositol 1-phosphate)2_C18H34O22P2 | mitochondrion | - | YALI0D18458g | -
993: serine palmitotransferase | palmitoyl-CoA_C37H66N7O17P3S + L-serine_C3H7NO3 → 3-ketosphinganine_C18H38NO2 + coenzyme A_C21H36N7O16P3S + carbon dioxide_CO2 | endoplasmic reticulum | 2.3.1.50 | YALI0C03179g and YALI0F15345g | -
41: 3-dehydrosphinganine reductase | 3-ketosphinganine_C18H38NO2 + 2 H+_p+1 + NADPH_C21H30N7O17P3 → NADP(+)_C21H28N7O17P3 + sphinganine_C18H39NO2 | endoplasmic reticulum | 1.1.1.102 | YALI0B17688g | -
263: ceramide-1 synthase (24C) | sphinganine_C18H39NO2 + tetracosanoyl-CoA_C45H82N7O17P3S → H+_p+1 + coenzyme A_C21H36N7O16P3S + ceramide-1-(C24) | endoplasmic reticulum | - | YALI0F06424g | -
259: ceramide-1 hydroxylase (24C) | H+_p+1 + NADPH_C21H30N7O17P3 + ceramide-1-(C24) + oxygen_O2 → NADP(+)_C21H28N7O17P3 + ceramide-2-(C24) + H2O_H2O | endoplasmic reticulum | - | YALI0E17347g | -
267: ceramide-3 synthase (24C) | H+_p+1 + NADPH_C21H30N7O17P3 + oxygen_O2 + ceramide-2-(C24) → NADP(+)_C21H28N7O17P3 + H2O_H2O + ceramide-3-(C24) | endoplasmic reticulum | - | YALI0F12749g | -
596: IPS phospholipase C | H2O_H2O + mannosylinositol phosphorylceramide A (C24)_C54H106NO16P → ceramide-1-(C24) + mannose-1D-myo-inositol 1-phosphate_C12H23O14P | endoplasmic reticulum | - | YALI0D18458g | -
260: ceramide-1 hydroxylase (24C) | H+_p+1 + NADPH_C21H30N7O17P3 + ceramide-1-(C24) + oxygen_O2 → NADP(+)_C21H28N7O17P3 + H2O_H2O + ceramide-2'-(C24) | endoplasmic reticulum | - | YALI0F12749g | -
597: IPS phospholipase C | H2O_H2O + mannosylinositol phosphorylceramide A (C26)_C56H110NO16P → ceramide-1-(C26) + mannose-1D-myo-inositol 1-phosphate_C12H23O14P | endoplasmic reticulum | - | YALI0D18458g | -
261: ceramide-1 hydroxylase (26C) | H+_p+1 + NADPH_C21H30N7O17P3 + oxygen_O2 + ceramide-1-(C26) → NADP(+)_C21H28N7O17P3 + H2O_H2O + ceramide-2-(C26) | endoplasmic reticulum | - | YALI0E17347g | -
598: IPS phospholipase C | H2O_H2O + mannosylinositol phosphorylceramide B' (C24)_C54H106NO17P → ceramide-2'-(C24) + mannose-1D-myo-inositol 1-phosphate_C12H23O14P | endoplasmic reticulum | - | YALI0D18458g | -
599: IPS phospholipase C | H2O_H2O + mannosylinositol phosphorylceramide B' (C26)_C56H110NO17P → ceramide-2'-(C26) + mannose-1D-myo-inositol 1-phosphate_C12H23O14P | endoplasmic reticulum | - | YALI0D18458g | -
600: IPS phospholipase C | H2O_H2O + mannosylinositol phosphorylceramide B (C24)_C54H106NO17P → ceramide-2-(C24) + mannose-1D-myo-inositol 1-phosphate_C12H23O14P | endoplasmic reticulum | - | YALI0D18458g | -
342: dihydroceramidase | ceramide-2-(C24) → phytosphingosine_C18H39NO3 + lignoceric acid_C24H48O2 | endoplasmic reticulum | - | YALI0D20262g | -
265: ceramide-2 synthase (24C) | tetracosanoyl-CoA_C45H82N7O17P3S + phytosphingosine_C18H39NO3 → H+_p+1 + coenzyme A_C21H36N7O16P3S + ceramide-2-(C24) | endoplasmic reticulum | - | YALI0F06424g | -
262: ceramide-1 hydroxylase (26C) | H+_p+1 + NADPH_C21H30N7O17P3 + oxygen_O2 + ceramide-1-(C26) → NADP(+)_C21H28N7O17P3 + H2O_H2O + ceramide-2'-(C26) | endoplasmic reticulum | - | YALI0F12749g | -
601: IPS phospholipase C | H2O_H2O + mannosylinositol phosphorylceramide B (C26)_C56H110NO17P → ceramide-2-(C26) + mannose-1D-myo-inositol 1-phosphate_C12H23O14P | endoplasmic reticulum | - | YALI0D18458g | -
268: ceramide-3 synthase (26C) | H+_p+1 + NADPH_C21H30N7O17P3 + oxygen_O2 + ceramide-2-(C26) → NADP(+)_C21H28N7O17P3 + H2O_H2O + ceramide-3-(C26) | endoplasmic reticulum | - | YALI0F12749g | -
602: IPS phospholipase C | H2O_H2O + mannosylinositol phosphorylceramide C (C24)_C54H106NO18P → ceramide-3-(C24) + mannose-1D-myo-inositol 1-phosphate_C12H23O14P | endoplasmic reticulum | - | YALI0D18458g | -
269: ceramide-4 synthase (24C) | H+_p+1 + NADPH_C21H30N7O17P3 + oxygen_O2 + ceramide-3-(C24) → NADP(+)_C21H28N7O17P3 + H2O_H2O + ceramide-4-(C24) | endoplasmic reticulum | - | YALI0F12749g | -
603: IPS phospholipase C | H2O_H2O + mannosylinositol phosphorylceramide C (C26)_C56H110NO18P → ceramide-3-(C26) + mannose-1D-myo-inositol 1-phosphate_C12H23O14P | endoplasmic reticulum | - | YALI0D18458g | -
270: ceramide-4 synthase (26C) | H+_p+1 + NADPH_C21H30N7O17P3 + oxygen_O2 + ceramide-3-(C26) → NADP(+)_C21H28N7O17P3 + H2O_H2O + ceramide-4-(C26) | endoplasmic reticulum | - | YALI0F12749g | -
604: IPS phospholipase C | H2O_H2O + mannosylinositol phosphorylceramide D (C24)_C54H106NO19P → ceramide-4-(C24) + mannose-1D-myo-inositol 1-phosphate_C12H23O14P | endoplasmic reticulum | - | YALI0D18458g | -
605: IPS phospholipase C | H2O_H2O + mannosylinositol phosphorylceramide D (C26)_C56H110NO19P → ceramide-4-(C26) + mannose-1D-myo-inositol 1-phosphate_C12H23O14P | endoplasmic reticulum | - | YALI0D18458g | -
606: IPS phospholipase C | H2O_H2O + inositol phosphomannosylinositol phosphoceramide A (C24)_C60H117NO24P2 → ceramide-1-(C24) + mannose-(1D-myo-inositol 1-phosphate)2_C18H34O22P2 | endoplasmic reticulum | - | YALI0D18458g | -
340: dihydroceramidase | sphinganine_C18H39NO2 + lignoceric acid_C24H48O2 ⇌ ceramide-1-(C24) | endoplasmic reticulum | - | YALI0D20262g | -
607: IPS phospholipase C | H2O_H2O + inositol phosphomannosylinositol phosphoceramide A (C26)_C62H121NO24P2 → ceramide-1-(C26) + mannose-(1D-myo-inositol 1-phosphate)2_C18H34O22P2 | endoplasmic reticulum | - | YALI0D18458g | -
341: dihydroceramidase | sphinganine_C18H39NO2 + cerotic acid_C26H52O2 ⇌ ceramide-1-(C26) | endoplasmic reticulum | - | YALI0D20262g | -
608: IPS phospholipase C | H2O_H2O + inositol phosphomannosylinositol phosphoceramide B' (C24)_C60H117NO25P2 → ceramide-2'-(C24) + mannose-(1D-myo-inositol 1-phosphate)2_C18H34O22P2 | endoplasmic reticulum | - | YALI0D18458g | -
609: IPS phospholipase C | H2O_H2O + inositol phosphomannosylinositol phosphoceramide B' (C26)_C62H121NO25P2 → ceramide-2'-(C26) + mannose-(1D-myo-inositol 1-phosphate)2_C18H34O22P2 | endoplasmic reticulum | - | YALI0D18458g | -
610: IPS phospholipase C | H2O_H2O + inositol phosphomannosylinositol phosphoceramide B (C24)_C60H117NO25P2 → ceramide-2-(C24) + mannose-(1D-myo-inositol 1-phosphate)2_C18H34O22P2 | endoplasmic reticulum | - | YALI0D18458g | -
611: IPS phospholipase C | H2O_H2O + inositol phosphomannosylinositol phosphoceramide B (C26)_C62H121NO25P2 → ceramide-2-(C26) + mannose-(1D-myo-inositol 1-phosphate)2_C18H34O22P2 | endoplasmic reticulum | - | YALI0D18458g | -
343: dihydroceramidase | ceramide-2-(C26) → phytosphingosine_C18H39NO3 + cerotic acid_C26H52O2 | endoplasmic reticulum | - | YALI0D20262g | -
266: ceramide-2 synthase (26C) | hexacosanoyl-CoA_C47H86N7O17P3S + phytosphingosine_C18H39NO3 → H+_p+1 + coenzyme A_C21H36N7O16P3S + ceramide-2-(C26) | endoplasmic reticulum | 2.3.1.24 | YALI0F06424g | -
922: phytosphingosine synthesis | H+_p+1 + NADPH_C21H30N7O17P3 + sphinganine_C18H39NO2 + oxygen_O2 → NADP(+)_C21H28N7O17P3 + H2O_H2O + phytosphingosine_C18H39NO3 | endoplasmic reticulum | 2.7.1.17 | YALI0E17347g | -
612: IPS phospholipase C | H2O_H2O + inositol phosphomannosylinositol phosphoceramide C (C24)_C60H117NO26P2 → ceramide-3-(C24) + mannose-(1D-myo-inositol 1-phosphate)2_C18H34O22P2 | endoplasmic reticulum | - | YALI0D18458g | -
613: IPS phospholipase C | H2O_H2O + inositol phosphomannosylinositol phosphoceramide C (C26)_C62H121NO26P2 → ceramide-3-(C26) + mannose-(1D-myo-inositol 1-phosphate)2_C18H34O22P2 | endoplasmic reticulum | - | YALI0D18458g | -
614: IPS phospholipase C | H2O_H2O + inositol phosphomannosylinositol phosphoceramide D (C24)_C60H117NO27P2 → ceramide-4-(C24) + mannose-(1D-myo-inositol 1-phosphate)2_C18H34O22P2 | endoplasmic reticulum | - | YALI0D18458g | -
615: IPS phospholipase C | H2O_H2O + inositol phosphomannosylinositol phosphoceramide D (C26)_C62H121NO27P2 → ceramide-4-(C26) + mannose-(1D-myo-inositol 1-phosphate)2_C18H34O22P2 | endoplasmic reticulum | - | YALI0D18458g | -
646: IPS phospholipase C | H2O_H2O + inositol-P-ceramide A (C24)_C48H96NO11P → ceramide-1-(C24) + 1D-myo-inositol 1-phosphate_C6H11O9P | endoplasmic reticulum | - | YALI0D18458g | -
647: IPS phospholipase C | H2O_H2O + inositol-P-ceramide A (C26)_C50H100NO11P → ceramide-1-(C26) + 1D-myo-inositol 1-phosphate_C6H11O9P | endoplasmic reticulum | - | YALI0D18458g | -
648: IPS phospholipase C | H2O_H2O + inositol-P-ceramide B' (C24)_C48H96NO12P → ceramide-2'-(C24) + 1D-myo-inositol 1-phosphate_C6H11O9P | endoplasmic reticulum | - | YALI0D18458g | -
649: IPS phospholipase C | H2O_H2O + inositol-P-ceramide B' (C26)_C50H100NO12P → ceramide-2'-(C26) + 1D-myo-inositol 1-phosphate_C6H11O9P | endoplasmic reticulum | - | YALI0D18458g | -
650: IPS phospholipase C | H2O_H2O + inositol-P-ceramide B (C24)_C48H96NO12P → ceramide-2-(C24) + 1D-myo-inositol 1-phosphate_C6H11O9P | endoplasmic reticulum | - | YALI0D18458g | -
651: IPS phospholipase C | H2O_H2O + inositol-P-ceramide B (C26)_C50H100NO12P → ceramide-2-(C26) + 1D-myo-inositol 1-phosphate_C6H11O9P | endoplasmic reticulum | - | YALI0D18458g | -
652: IPS phospholipase C | H2O_H2O + inositol-P-ceramide C (C24)_C48H96NO13P → ceramide-3-(C24) + 1D-myo-inositol 1-phosphate_C6H11O9P | endoplasmic reticulum | - | YALI0D18458g | -
653: IPS phospholipase C | H2O_H2O + inositol-P-ceramide C (C26)_C50H100NO13P → ceramide-3-(C26) + 1D-myo-inositol 1-phosphate_C6H11O9P | endoplasmic reticulum | - | YALI0D18458g | -
654: IPS phospholipase C | H2O_H2O + inositol-P-ceramide D (C24)_C48H96NO14P → ceramide-4-(C24) + 1D-myo-inositol 1-phosphate_C6H11O9P | endoplasmic reticulum | - | YALI0D18458g | -
655: IPS phospholipase C | H2O_H2O + inositol-P-ceramide D (C26)_C50H100NO14P → ceramide-4-(C26) + 1D-myo-inositol 1-phosphate_C6H11O9P | endoplasmic reticulum | - | YALI0D18458g | -
1004: sphingoid base-phosphate phosphatase (phytosphingosine 1-phosphate) | H2O_H2O + phytosphingosine 1-phosphate_C18H40NO6P → phytosphingosine_C18H39NO3 + phosphate_H3O4P | endoplasmic reticulum | 3.1.3.4 | YALI0E21197g | -
919: phytoceramidase | phytosphingosine_C18H39NO3 + lignoceric acid_C24H48O2 → ceramide-2-(C24) | endoplasmic reticulum | - | YALI0D20262g | -
920: phytoceramidase | phytosphingosine_C18H39NO3 + cerotic acid_C26H52O2 → ceramide-2-(C26) | endoplasmic reticulum | 3.5.1.23 | YALI0D20262g | -
1006: sphingolipid long chain base kinase (phytosphingosine) | phytosphingosine_C18H39NO3 + ATP_C10H16N5O13P3 → H+_p+1 + phytosphingosine 1-phosphate_C18H40NO6P + ADP_C10H15N5O10P2 | endoplasmic reticulum | 2.7.1.91 | YALI0B11154g | -
921: Phytosphingosine phosphate lyase | phytosphingosine 1-phosphate_C18H40NO6P → 2-hydroxyhexadecanal_C16H32O2 + O-phosphoethanolamine_C2H7NO4P | endoplasmic reticulum | - | YALI0E28237g | -
1005: sphingoid base-phosphate phosphatase (sphinganine 1-phosphatase) | H2O_H2O + sphinganine 1-phosphate_C18H40NO5P → sphinganine_C18H39NO2 + phosphate_H3O4P | endoplasmic reticulum | 3.1.3.4 | YALI0E21197g | -
264: ceramide-1 synthase (26C) | sphinganine_C18H39NO2 + hexacosanoyl-CoA_C47H86N7O17P3S → H+_p+1 + coenzyme A_C21H36N7O16P3S + ceramide-1-(C26) | endoplasmic reticulum | 2.3.1.24 | YALI0F06424g | -
1007: sphingolipid long chain base kinase (sphinganine) | sphinganine_C18H39NO2 + ATP_C10H16N5O13P3 → H+_p+1 + sphinganine 1-phosphate_C18H40NO5P + ADP_C10H15N5O10P2 | endoplasmic reticulum | 2.7.1.91 | YALI0B11154g | -
1003: sphinganine phosphate lyase | sphinganine 1-phosphate_C18H40NO5P → O-phosphoethanolamine_C2H7NO4P + hexadecanal_C16H32O | endoplasmic reticulum | 4.1.2.27 | YALI0E28237g | -